A compound

Properties
  Formula: C2Cl2
  Exact mass: 93.9377
  Mol weight: 94.9274

This compound is Dichloroacetylene.
KEGG compound C11089

Cross-references
  CAS: 7572-29-4
  PubChem: 13271
  ChEBI: 4503
  NIKKAJI: J33.811G
